DHX9 (DExH-box helicase 9)
Homo sapiens, PhosphoSitePlus regulatory sites

Protein type: EC 3.6.4.13; Helicase; Nuclear receptor co-regulator; Nucleolus; RNA processing; RNA splicing; RNA-binding; Spliceosome
UniProt: Q08211

Modified sites with a known effect (2):
- S321 phosphorylation: KLAQFEPsQRQNQVG | function: molecular association, regulation | process: cell growth, induced; apoptosis, inhibited | protein binding: RFA2 (induced) | other binding: DNA (induced); RNA (induced) | PMID 37930853
- S688 phosphorylation: YQILPLHsQIPREEQ | domain Helicase_C | function: molecular association, regulation | protein binding: RFA2 (induced) | PMID 37930853
